Candidate Homo sapiens genes, from OCR of the figure and alias matching: TNF, PCSK1, NFKBIA, NFKB1, IL31RA, PSMA1, PSMA2, PSMA3, PSMA4, PSMA5, PSMA6, PSMA7, PSMA8, PSMB1, PSMB10, PSMB2, PSMB3, PSMB4, PSMB5, PSMB6, PSMB7, PSMB8, PSMB9, PSMC1, PSMC2, PSMC3, PSMC4, PSMC5, PSMC6, PSMD1, PSMD10, PSMD11, PSMD12, PSMD13, PSMD14, PSMD2, PSMD3, PSMD4, PSMD5, PSMD6, PSMD7, PSMD8, PSMD9, PSME1, PSME2, PSME3, PSMF1, SEM1, USP5, MLKL, CDT1

Caption: Pevonedistat synergizes with TNF-α to induce cell death. (a) Stimulation of the TNFR activates NF-κB pro-survival signaling. NF-κB is regulated by the degradation of its inhibitor IκBα through the CRL-proteasome pathway. (b) Pevonedistat is an inhibitor of NEDD8-activating enzyme (NAE). Inhibition of NAE and thus the CRL-proteasome prevents the degradation of many proteins, such as CDT1 that in turn leads to DNA re-replication and cell cycle arrest. (c) The combination of pevonedistat and TNF-α kills cells through apoptosis. A pan-caspase inhibitor (Z-VAD) prevents apoptosis but cells then die by necroptosis through a RIP1-RIP3-MLKL mechanism. Combined with Z-VAD, the RIP1 inhibitor Necrostatin-1 (Nec-1) prevents cell death. Pevonedistat blocks NF-κB signaling and has a putative effect on an unknown aspect of pathway that links the TNFR to caspase-8. Solid lines indicate a direct link, whereas dashed lines represent multiple intermediate steps
Paper: Understanding drug-cytokine synergistic toxicity. F S Wolenski, et al. Cell Death Dis. 2015 Nov;6(11):e1988. PMC4670928, F1
Pathway figure: Pevonedistat synergizes with TNFA to induce cell death
